Type: peptide

Targets:
1. MCH1 receptor [Mchr1] (agonist, full agonist; pKi 9.3-9.5; rat; PMID 11561073)
2. MCH1 receptor [MCHR1] (agonist, full agonist; pKi 9.4-9.6; human; PMID 10421367, 11375253)
3. MCH2 receptor [MCHR2] (agonist, full agonist; pIC50 6.2-7.1; human; PMID 11459838, 11404457)

Ligand: MCH (salmon)